Curated chemical-gene interactions, Comparative Toxicogenomics Database
Organism: Homo sapiens

Effects on cell and tissue processes:
- the compound results in increased xenobiotic transport, in Dentition, Permanent (PMID 29961922)
- [the compound results in increased xenobiotic transport] which results in increased abundance of bisphenol A, in Urine (PMID 29961922)

Compound: Adhesives (MeSH D000269)
